Organism: Homo sapiens

Regulation collected from pathway and interaction resources:
1. CEBPG (CCAAT/enhancer-binding protein gamma) induces transcription of [this gene product] [ExTRI, NTNU.Curated; PMID 10411637]
2. HIF1A (Hypoxia-inducible factor 1-alpha) regulates transcription of [this gene product] [HTRIdb; PMID 19828020]
3. SP1 (Transcription factor Sp1) induces transcription of [this gene product] [ExTRI, GEREDB, NTNU.Curated; PMID 10411637]
4. TCF3 (Transcription factor E2-alpha) induces transcription of [this gene product] [NTNU.Curated; PMID 10411637]
5. TFAP2A (Transcription factor AP-2-alpha) induces transcription of [this gene product] [ExTRI, NTNU.Curated; PMID 10411637]

Intercellular roles and location: cell surface enzyme, cell surface peptidase, intracellular, plasma membrane, transmembrane

Target: HPN
Identifier: P05981
Protein name: Serine protease hepsin